MNXR113444: S-adenosyl-L-methionine:sarcosine N-methyltransferase [betaine-forming]

Reaction: 2 S-adenosyl-L-homocysteine + 2 H(+) + glycine betaine = 2 S-adenosyl-L-methionine + sarcosine
Mass and charge balanced.
Compounds:
- S-adenosyl-L-homocysteine (MNXM1102167; chebi:57856), C14H20N6O5S, charge 0, SMILES NC1=NC=NC2=C1N=CN2[C@@H]1O[C@H](CSCC[C@H]([NH3+])C(=O)[O-])[C@@H](O)[C@H]1O
- H(+) (MNXM1; mnx:PROTON), H, charge 1, SMILES [H+]
- glycine betaine (MNXM289; chebi:17750), C5H11NO2, charge 0, SMILES C[N+](C)(C)CC(=O)[O-]
- S-adenosyl-L-methionine (MNXM1363767; chebi:59789), C15H23N6O5S, charge 1, SMILES C[S+](CC[C@H]([NH3+])C(=O)[O-])C[C@H]1O[C@@H](N2C=NC3=C2N=CN=C3N)[C@H](O)[C@@H]1O
- sarcosine (MNXM300; chebi:57433), C3H7NO2, charge 0, SMILES C[NH2+]CC(=O)[O-]
EC numbers: 2.1.1.157 (sarcosine/dimethylglycine N-methyltransferase)

The same reaction in each source database:
- KEGG R10061 (S-adenosyl-L-methionine:sarcosine N-methyltransferase [betaine-forming]): 2 S-Adenosyl-L-methionine + Sarcosine <=> 2 S-Adenosyl-L-homocysteine + Betaine
- MetaCyc RXN-13405: 2 S-adenosyl-L-methionine + sarcosine => 2 S-adenosyl-L-homocysteine + glycine betaine + 2 H+
- Rhea 32467: sarcosine + 2 S-adenosyl-L-methionine = glycine betaine + 2 S-adenosyl-L-homocysteine + 2 H(+)
- ModelSEED rxn23649 (RXN-13405.c; S-adenosyl-L-methionine:sarcosine N-methyltransferase [betaine-forming]): 2 S-Adenosyl-L-methionine + Sarcosine = 2 S-Adenosyl-homocysteine + 2 H+ + BET
